Drug group: Alimemazine
KEGG drug group DG01101

[Class]
* Anti-allergic agent
* DG01557  Histamine receptor antagonist
* DG01482  Histamine receptor H1 antagonist

[Members]
* D07125  Alimemazine (INN); Trimeprazine (BAN)
* D02245  Trimeprazine tartrate (USP); Alimemazine tartrate (JP19)  <JP>

[Comment]
* ATC code: R06AD01
